Pcdhgb1
Organism: Mus musculus

Receptors in cell-cell communication lists:
1. Pcdhgb1: listed by CellChatDB v2, ConnectomeDB2025; PCDH signalling; cell-cell contact; PMID 35253643, 32694982, 25171406
2. Pcdha1: listed by NicheNet v1; predicted
3. Pcdha11: listed by NicheNet v1; predicted
4. Pcdha12: listed by NicheNet v1; predicted
5. Pcdha2: listed by NicheNet v1; predicted
6. Pcdha5: listed by NicheNet v1; predicted
7. Pcdha6: listed by NicheNet v1; predicted
8. Pcdha8: listed by NicheNet v1; predicted
9. Pcdhac2: listed by NicheNet v1; predicted